Protoporphyrin-IX biosynthesis in Nitratidesulfovibrio vulgaris (strain DSM 19637 / Miyazaki F) (Desulfovibrio vulgaris)

Class: Porphyrin-containing compound metabolism

Sub-pathway: 5-aminolevulinate from L-glutamyl-tRNA(Glu)
Step 1 of 2: Glutamyl-tRNA reductase, gene hemA (DvMF_0296), UniProt Q9KW52, EC 1.2.1.70
  (S)-4-amino-5-oxopentanoate + tRNA(Glu) + NADP(+) = L-glutamyl-tRNA(Glu) + NADPH + H(+) [RHEA:12344]
  Function: Catalyzes the NADPH-dependent reduction of glutamyl-tRNA(Glu) to glutamate 1-semialdehyde (GSA).
  Evidence for the pathway: by sequence model
Step 2 of 2: Glutamate-1-semialdehyde 2,1-aminomutase, gene hemL (DvMF_2502), UniProt B8DN02, EC 5.4.3.8
  (S)-4-amino-5-oxopentanoate = 5-aminolevulinate [RHEA:14265]
  Cofactors: pyridoxal 5'-phosphate
  Location: Cytoplasm
  Evidence for the pathway: by sequence model

Sub-pathway: coproporphyrinogen-III from 5-aminolevulinate
Step 2 of 4: Porphobilinogen deaminase, gene hemC (DvMF_0584), UniProt B8DKW2, EC 2.5.1.61
  4 porphobilinogen + H2O = hydroxymethylbilane + 4 NH4(+) [RHEA:13185]
  Cofactors: dipyrromethane
  Evidence for the pathway: by sequence model
